bromacil
Homo sapiens, Comparative Toxicogenomics Database, MeSH C004590

Bromacil affects the activity of protein:
- PDE4A, PDE5A (PMID 21251949)
